Autographiviridae exonuclease
KEGG ortholog K27293

Functional classification
- KEGG Orthology (KO) > Not Included in Pathway or Brite > Unclassified: genetic information processing > Viral proteins
